Reaction: 1,2-Diacyl-sn-glycerol (1-octadecanoyl,2-(9Z)-octadecenoyl, 18:0/18:1(9Z)) + 1-hexadecanoyl,2-(9Z)-octadecenoyl-sn-glycerol 3-phosphate = Triacylglycerol (18:0/18:1(9Z)/18:1(9Z)) + 1-hexadecanoyl-sn-glycero-3-phosphate
Not balanced or not checked.
Compounds:
- 1,2-Diacyl-sn-glycerol (1-octadecanoyl,2-(9Z)-octadecenoyl, 18:0/18:1(9Z)) (MNXM145575; biggM:12dgr1801819Z)
- 1-hexadecanoyl,2-(9Z)-octadecenoyl-sn-glycerol 3-phosphate (MNXM145699; biggM:pa1601819Z)
- Triacylglycerol (18:0/18:1(9Z)/18:1(9Z)) (MNXM730415; biggM:tag1801819Z1819Z)
- 1-hexadecanoyl-sn-glycero-3-phosphate (MNXM732965; chebi:57518), C19H37O7P, charge -2, SMILES CCCCCCCCCCCCCCCC(=O)OC[C@@H](O)COP(=O)([O-])[O-]

The same reaction in each source database:
- BiGG: 1-hexadecanoyl-sn-glycerol 3-phosphate + Triacylglycerol (18:0/18:1(9Z)/18:1(9Z)) = 1,2-Diacyl-sn-glycerol (1-octadecanoyl,2-(9Z)-octadecenoyl, 18:0/18:1(9Z)) + 1-hexadecanoyl,2-(9Z)-octadecenoyl-sn-glycerol 3-phosphate

Names: Phospholipid: diacylglycerol acyltransferase (18:1(9Z))

Source identifiers: BiGG PLDAGAT1801819Z1819Z1
MetaNetX MNXR102924
